Reaction: D-alanine (MNXM1105731) + 1,6-anhydrous-N-Acetylmuramyl-tripeptide (MNXM734072) = 1,6-anhydrous-N-Acetylmuramyl-tetrapeptide (MNXM737948) + H2O (WATER)
Mass and charge balanced.
Compounds:
- D-alanine (MNXM1105731; chebi:57416), C3H7NO2, charge 0, SMILES C[C@@H]([NH3+])C(=O)[O-]
- 1,6-anhydrous-N-Acetylmuramyl-tripeptide (MNXM734072; biggM:anhm3p), C26H39N5O14, charge -2, SMILES CC(=O)NC1=COC(CO)C(O)C1OC(C)C(=O)NC(C)C(=O)NC(CCC(=O)[O-])C(=O)NC(CCCC([NH3+])C(=O)[O-])C(=O)[O-]
- 1,6-anhydrous-N-Acetylmuramyl-tetrapeptide (MNXM737948; biggM:anhm4p), C29H44N6O15, charge -2, SMILES CC(=O)NC1=COC(CO)C(O)C1OC(C)C(=O)NC(C)C(=O)NC(CCC(=O)[O-])C(=O)NC(CCCC([NH3+])C(=O)[O-])C(=O)NC(C)C(=O)[O-]
- H2O (WATER; mnx:WATER), H2O, charge 0, SMILES [H]O[H]

The same reaction in each source database:
- BiGG: D-Alanine + 1,6-anhydrous-N-Acetylmuramyl-tripeptide = 1,6-anhydrous-N-Acetylmuramyl-tetrapeptide + H2O H2O

Names: Anhydrous-N-Acetylmuramyl-tetrapeptide L,D-carboxypeptidase

Source identifiers: BiGG AM4PCP
MetaNetX MNXR152965
